Reaction: H2O + Lovastatin <-> H+ + Monacolin J + 2-Methylbutanoate (SABIO-RK)

Escherichia coli: Carboxylic ester hydrolases (EC 3.1.1). Source: Single-step production of the simvastatin precursor monacolin J by engineering of an industrial strain of Aspergillus terreus (PMID 28619444).
  - H2O + Lovastatin => Monacolin J + 2-Methylbutanoate + H+; rate law Michaelis-Menten; recombinant; 37 °C; concentration(Lovastatin) 2.5e-05 to 0.0016 M, kcat/Km(Lovastatin) 351.7 ± 15 M^-1 s^-1, concentration(unknown compound) 1e-06 M, kcat 0.08333 ± 0.001667 s^-1, Km(Lovastatin) 0.0002375 ± 1.55e-05 M
Penicillium chrysogenum: Carboxylic ester hydrolases (EC 3.1.1), PcEST (B6H6L7). Source: Single-step production of the simvastatin precursor monacolin J by engineering of an industrial strain of Aspergillus terreus (PMID 28619444).
  - Lovastatin + H2O => 2-Methylbutanoate + Monacolin J + H+; rate law Michaelis-Menten; recombinant; 37 °C; kcat 3.243 ± 0.09167 s^-1, kcat/Km(Lovastatin) 8.167e+04 ± 6667 M^-1 s^-1, concentration(unknown compound) 5e-08 M, Km(Lovastatin) 3.94e-05 ± 4.3e-06 M, concentration(Lovastatin) 1.5e-05 to 0.0006 M
Penicillium chrysogenum: Carboxylic ester hydrolases (EC 3.1.1), PcEST (B6H6L7). Source: Structural insights into the catalytic mechanism of lovastatin hydrolase (PMID 31839596).
  - H2O + Lovastatin => Monacolin J + H+ + 2-Methylbutanoate; rate law Michaelis-Menten; recombinant; 30 °C; concentration(unknown compound) 1e-08 M, Km(Lovastatin) 5.46e-06 ± 6.7e-07 M, kcat/Km(Lovastatin) 6.23e+05 ± 6667 M^-1 s^-1, kcat 3.402 ± 0.09883 s^-1, concentration(Lovastatin) 3e-06 to 0.0002 M
  - H2O + Lovastatin => Monacolin J + 2-Methylbutanoate + H+
  - H2O + Lovastatin => H+ + Monacolin J + 2-Methylbutanoate
  - H2O + Lovastatin => H+ + 2-Methylbutanoate + Monacolin J